MNXR113680: D-glyceraldehyde:acceptor oxidoreductase (FAD-containing)

Reaction: Reduced acceptor + (R)-glycerate = D-glyceraldehyde + Acceptor + H2O
Not balanced or not checked.
Compounds:
- Reduced acceptor (MNXM1102419; keggC:C00030)
- (R)-glycerate (MNXM1136254; chebi:16659), C3H5O4, charge -1, SMILES O=C([O-])[C@H](O)CO
- D-glyceraldehyde (MNXM435; chebi:17378), C3H6O3, charge 0, SMILES O=C[C@H](O)CO
- Acceptor (MNXM8975; keggC:C00028)
- H2O (WATER; mnx:WATER), H2O, charge 0, SMILES [H]O[H]
EC numbers: 1.2.99.8 (glyceraldehyde dehydrogenase (FAD-containing))

The same reaction in each source database:
- KEGG R10324 (D-glyceraldehyde:acceptor oxidoreductase (FAD-containing)): D-Glyceraldehyde + H2O + Acceptor <=> D-Glycerate + Reduced acceptor
